Fendiline
Rattus norvegicus, Comparative Toxicogenomics Database, MeSH D005275

Fendiline results in decreased activity of protein:
- Nos3 (PMID 1374468)
